C1qtnf4 mouse PMID:31917347
Organism: Mus musculus
Type: Gene Ontology causal activity model

Activities:
1. activity of C1qtnf4 [direct assay: PMID 31917347]
   occurs in: neural stem cell [PMID 31917347]
   is causally upstream of or within cell surface receptor signaling pathway via STAT [direct assay: PMID 31917347]

2. activity of C1qtnf4 [direct assay: PMID 31917347]
   occurs in: hypothalamus [PMID 31917347]
   is causally upstream of or within gene expression [direct assay: PMID 31917347]

3. activity of C1qtnf4 [direct assay: PMID 31917347]
   is causally upstream of or within reduction of food intake in response to dietary excess [direct assay: PMID 31917347]

4. activity of C1qtnf4 [direct assay: PMID 31917347]
   is causally upstream of or within protein phosphorylation [direct assay: PMID 31917347]

Gene products: C1qtnf4